Simplified scheme of the cAMP pathway and the regulation of renin synthesis and release
Novel Mechanisms for the Control of Renin Synthesis and Release. Maria Luisa S. Sequeira Lopez, et al. Curr Hypertens Rep. ;12(1):26-32. PMC2861778, Fig. 1

Simplified scheme of the cAMP pathway and the regulation of renin synthesis and release. Activation of a G protein–coupled receptor (GPCR) by its ligand results in a conformational change that is transmitted to a heterotrimeric G protein complex. The Gsα subunit, through conversion of guanosine triphosphate (GTP) into guanosine diphosphate (GDP), is released from the complex and activates the adenylyl cyclase, which in turn converts adenosine triphosphate (ATP) into the second messenger cAMP (red dots). cAMP binding to the regulatory subunits (R) of protein kinase A (PKA) results in the release of the catalytic subunits (C) that, in the nucleus, phosphorylate the cAMP-responsive element binding protein (CREB). Phosphorylated CREB recruits the coactivators CBP and p300. Upon binding to the cAMP-responsive element (CRE) in the enhancer region of the renin promoter, this complex switches on the transcription of renin mRNA. Posttranscriptional regulation at the 3′ untranslated region (UTR) occurs by binding proteins that increase renin mRNA stability, and perhaps by microRNAs (miRNA), which repress renin translation and/or degrade renin mRNA. cAMP also stimulates renin release (dashed arrow). Degradation of cAMP occurs by the action of a phosphodiesterase (PDE) that converts it to AMP. The modulating effects of calcium described in the text are omitted for clarity. GJ gap junction, MEJ myoendothelial junction, Pol II polymerase II

Automatic matches of the figure's words to Homo sapiens gene names (unchecked): GNB1, PDE6C, PDE1C, GNB2, PDE7A, CREB5, PRKACA, PDE2A, GNB3, PDE6A, NMUR1, CREB3L3, PDE3A, CREB3L2, PDE8B, GNB4, GNB5, PDE7B, PDE1A, PDE4A, PDE10A, PDE4D, PDE6B, CREB3L1, CREB3L4, ATF1, PRKAR2A, PDE8A, PRKACG, PRKAR1A, PDE1B, ATF2, PDE9A, PDE4C, PDE4B, MFAP1, CREM, PRKACB, PRKAR2B, PDE11A, PDE3B, CREB3, CREB1, PRKAR1B
